Regulator: OST-A complex
Type: complex
Organism: Homo sapiens
Identifier: SIGNOR-C535
Members: DDOST, RPN1, RPN2, OST4, STT3A, TMEM258, DAD1, OSTC

Targets:
- OST-A complex (complex) up-regulates Protein_glycosylation (phenotype). PMID 31831667